References for The Mitochondrial and Plastid Porin (MPP) Family (TC 1.B.8)

Aiello R., A. Messina, B. Schiffler, R. Benz, G. Tasco, R. Casadio, V. De Pinto. (2004). Functional characterization of a second porin isoform in Drosophila melanogaster. DmPorin2 forms voltage-independent cation-selective pores. J Biol Chem. 279:25364-25373.
Alhozeel, B., S.K. Pandey, A. Shteinfer-Kuzmine, M. Santhanam, and V. Shoshan-Barmatz. (2024). Silencing the Mitochondrial Gatekeeper VDAC1 as a Potential Treatment for Bladder Cancer. Cells 13:.
Aram L., Geula S., Arbel N. and Shoshan-Barmatz V. (2010). VDAC1 cysteine residues: topology and function in channel activity and apoptosis. Biochem J. 427(3):445-54.
Austin, C.J., J. Kahlert, M. Kassiou, and L.M. Rendina. (2013). The translocator protein (TSPO): a novel target for cancer chemotherapy. Int J Biochem. Cell Biol. 45: 1212-1216.
Bahamonde, M.I., J.M. Fernández-Fernández, F.X. Guix, E. Vázquez, and M.A. Valverde. (2003). Plasma membrane voltage-dependent anion channel mediates antiestrogen-activated Maxi Cl- currents in C1300 neuroblastoma cells. J. Biol. Chem. 278: 33284-33289.
Bayrhuber, M., T. Meins, M. Habeck, S. Becker, K. Giller, S. Villinger, C. Vonrhein, C. Griesinger, M. Zweckstetter, and K. Zeth. (2008). Structure of the human voltage-dependent anion channel. Proc. Natl. Acad. Sci. USA 105: 15370-15375.
Belosludtseva, N.V., M.V. Dubinin, and K.N. Belosludtsev. (2024). Pore-Forming VDAC Proteins of the Outer Mitochondrial Membrane: Regulation and Pathophysiological Role. Biochemistry (Mosc) 89: 1061-1078.
Benz, R. (2024). Solute Transport through Mitochondrial Porins In Vitro and In Vivo. Biomolecules 14:.
Bergdoll, L.A., M.T. Lerch, J.W. Patrick, K. Belardo, C. Altenbach, P. Bisignano, A. Laganowsky, M. Grabe, W.L. Hubbell, and J. Abramson. (2018). Protonation state of glutamate 73 regulates the formation of a specific dimeric association of mVDAC1. Proc. Natl. Acad. Sci. USA 115: E172-E179.
Blachly-Dyson, E., S. Peng, M. Colombini, and M. Forte. (1990). Selectivity changes in the site-directed mutants of the VDAC ion channel: structural implications. Science 247: 1233-1236.
Buettner, R., G. Papoutsoglou, E. Scemes, D.C. Spray, and R. Dermietzel. (2000). Evidence for secretory pathway localization of a voltage-dependent anion channel isoform. Proc. Natl. Acad. Sci. USA 97: 3201-3206.
Casadio, R., I. Jacoboni, A. Messina, and V. De Pinto. (2002). A 3D model of the voltage-dependent anion channel (VDAC). FEBS Lett. 520: 1-7.
Caterino, M., M. Ruoppolo, A. Mandola, M. Costanzo, S. Orrù, and E. Imperlini. (2017). Protein-protein interaction networks as a new perspective to evaluate distinct functional roles of voltage-dependent anion channel isoforms. Mol Biosyst 13: 2466-2476.
Cesura, A.M., E. Pinard, R. Schubenel, V. Goetschy, A. Friedlein, H. Langen, P. Polcic, M.A. Forte, P. Bernardi, and J.A. Kemp. (2003). The voltage-dependent anion channel is the target for a new class of inhibitors of the mitochondrial permeability transition pore. J. Biol. Chem. 278: 49812-49818.
Checchetto, V., S. Reina, A. Magrì, I. Szabo, and V. De Pinto. (2014). Recombinant Human Voltage Dependent Anion Selective Channel Isoform 3 (hVDAC3) Forms Pores with a Very Small Conductance. Cell Physiol Biochem 34: 842-853.
Colombini, M. (2016). The VDAC channel: Molecular basis for selectivity. Biochim. Biophys. Acta. [Epub: Ahead of Print]
Craigen, W.J. and B.H. Graham. (2008). Genetic strategies for dissecting mammalian and Drosophila voltage-dependent anion channel functions. J. Bioenerg. Biomembr. 40: 207-212.
De Pinto, V., A. Messina, D.J. Lane, and A. Lawen. (2010). Voltage-dependent anion-selective channel (VDAC) in the plasma membrane. FEBS Lett. 584: 1793-1799.
De Pinto, V., R. Benz, C. Caggese, and F. Palmieri. (1989). Characterization of the mitochondrial porin from Drosophila melanogaster. Biochim. Biophys. Acta. 987: 1-7.
Eddy, M.T., T.Y. Yu, G. Wagner, and R.G. Griffin. (2019). Structural characterization of the human membrane protein VDAC2 in lipid bilayers by MAS NMR. J Biomol NMR 73: 451-460.
Ellenrieder, L., M.P. Dieterle, K.N. Doan, C.U. Mårtensson, A. Floerchinger, M.L. Campo, N. Pfanner, and T. Becker. (2019). Dual Role of Mitochondrial Porin in Metabolite Transport across the Outer Membrane and Protein Transfer to the Inner Membrane. Mol. Cell 73: 1056-1065.e7.
Endo, T. and H. Sakaue. (2019). Multifaceted roles of porin in mitochondrial protein and lipid transport. Biochem Soc Trans 47: 1269-1277.
Fischer, K., A. Weber, S. Brink, B. Arbinger, D. Schünemann, S. Borchert, H.W. Heldt, B. Popp, R. Benz, T.A. Link, C. Eckerskorn, and U.-I. Flügge. (1994). Porins from plants: molecular cloning and functional characterization of two new members of the porin family. J. Biol. Chem. 269: 25754-25760.
Flinner, N., L. Ellenrieder, S.B. Stiller, T. Becker, E. Schleiff, and O. Mirus. (2013). Mdm10 is an ancient eukaryotic porin co-occurring with the ERMES complex. Biochim. Biophys. Acta. 1833: 3314-3325.
Garriga, F., J. Martínez-Hernández, N. Gener-Velasco, J.E. Rodríguez-Gil, and M. Yeste. (2024). Voltage-dependent anion channels are involved in the maintenance of pig sperm quality during liquid preservation. Theriogenology 224: 26-33.
Godbole, A., R. Mitra, A.K. Dubey, P.S. Reddy, and M.K. Mathew. (2011). Bacterial expression, purification and characterization of a rice voltage-dependent, anion-selective channel isoform, OsVDAC4. J. Membr. Biol. 244: 67-80.
Graham, B.H., Z. Li, E.P. Alesii, P. Versteken, C. Lee, J. Wang, and W.J. Craigen. (2010). Neurologic dysfunction and male infertility in Drosophila porin mutants: a new model for mitochondrial dysfunction and disease. J. Biol. Chem. 285: 11143-11153.
Guardiani, C., A. Magrì, A. Karachitos, M.C. Di Rosa, S. Reina, I. Bodrenko, A. Messina, H. Kmita, M. Ceccarelli, and V. De Pinto. (2018). yVDAC2, the second mitochondrial porin isoform of Saccharomyces cerevisiae. Biochim. Biophys. Acta. 1859: 270-279.
Guarino, F., V. Specchia, G. Zapparoli, A. Messina, R. Aiello, M.P. Bozzetti, and V. De Pinto. (2006). Expression and localization in spermatozoa of the mitochondrial porin isoform 2 in Drosophila melanogaster. Biochem. Biophys. Res. Commun. 346: 665-670.
Gupta, A. and R. Mahalakshmi. (2019). Helix-strand interaction regulates stability and aggregation of the human mitochondrial membrane protein channel VDAC3. J Gen Physiol. [Epub: Ahead of Print]
Häusler, E., K. Fredriksson, I. Goba, C. Peters, K. Raltchev, L. Sperl, A. Steiner, S. Weinkauf, and F. Hagn. (2020). Quantifying the insertion of membrane proteins into lipid bilayer nanodiscs using a fusion protein strategy. Biochim. Biophys. Acta. Biomembr 1862: 183190.
Hiller, S., J. Abramson, C. Mannella, G. Wagner, and K. Zeth. (2010). The 3D structures of VDAC represent a native conformation. Trends. Biochem. Sci. 35: 514-521.
Hiller, S., R.G. Garces, T.J. Malia, V.Y. Orekhov, M. Colombini, and G. Wagner. (2008). Solution structure of the integral human membrane protein VDAC-1 in detergent micelles. Science 321: 1206-1210.
Israelson, A., N. Arbel, S. Da Cruz, H. Ilieva, K. Yamanaka, V. Shoshan-Barmatz, and D.W. Cleveland. (2010). Misfolded mutant SOD1 directly inhibits VDAC1 conductance in a mouse model of inherited ALS. Neuron. 67: 575-587.
Jahn, H., L. Bartoš, G.I. Dearden, J.S. Dittman, J.C.M. Holthuis, R. Vácha, and A.K. Menon. (2023). Phospholipids are imported into mitochondria by VDAC, a dimeric beta barrel scramblase. Nat Commun 14: 8115.
Jeanteur, D., J.H. Lakey, and F. Pattus. (1991). The bacterial porin superfamily: sequence alignment and structure prediction. Mol. Microbiol. 5: 2153-2164.
Jeanteur, D., J.H. Lakey, and F. Pattus. (1994). The porin superfamily: diversity and common features. In Bacterial Cell Wall, J.M. Ghuysen and R. Hakenbeck (Eds.), Amsterdam, Elsevier, pp. 363-380.
Kanwar, P., H. Samtani, S.K. Sanyal, A.K. Srivastava, P. Suprasanna, and G.K. Pandey. (2020). VDAC and its interacting partners in plant and animal systems: an overview. Crit Rev Biotechnol 40: 715-732.
Klinger, A., V. Gosch, U. Bodensohn, R. Ladig, and E. Schleiff. (2019). The signal distinguishing between targeting of outer membrane β-barrel protein to plastids and mitochondria in plants. Biochim. Biophys. Acta. Mol. Cell Res 1866: 663-672.
Kojima, S., M. Iwamoto, S. Oiki, S. Tochigi, and H. Takahashi. (2018). Thylakoid membranes contain a non-selective channel permeable to small organic molecules. J. Biol. Chem. 293: 7777-7785.
Koren, D.T., R. Shrivastava, and S. Ghosh. (2023). Ca/Calmodulin-Dependent Protein Kinase II Disrupts the Voltage Dependency of the Voltage-Dependent Anion Channel on the Lipid Bilayer Membrane. J Phys Chem B. [Epub: Ahead of Print]
Lawen, A., J.D. Ly, D.J. Lane, K. Zarschler, A. Messina, and V. De Pinto. (2005). Voltage-dependent anion-selective channel 1 (VDAC1)--a mitochondrial protein, rediscovered as a novel enzyme in the plasma membrane. Int J Biochem. Cell Biol. 37: 277-282.
Leung, A.W. and A.P. Halestrap. Recent progress in elucidating the molecular mechanism of the mitochondrial permeability transition pore. Biochim. Biophys. Acta. 1777: 946-952.
Li, H., Y. Jin, Q. Huang, X. Xie, and N. Li. (2025). Comprehensive analysis of VDAC1 in gynecological tumors and structure-based virtual screening of its natural inhibitors. Med Oncol 42: 484.
Liao, P.C., T.Y. Lin, C.A. Tsang, C.J. Huang, K. Filpo, I. Boldogh, and L.A. Pon. (2025). Tom40 functions as a channel for protein retrotranslocation in the mitochondria-associated degradation (MAD) pathway. Commun Biol 8: 1122.
Lin, C., L. Xin, and S. Xie. (2025). Knockdown of VDAC1 Promotes Ferroptosis in Diffuse Large B-Cell Lymphoma. Hematol Oncol 43: e70054.
Ludwig, O., R. Benz, and J.E. Schultz. (1989). Porin of Paramecium mitochondria isolation, characterization and ion selectivity of the closed state. Biochim. Biophys. Acta. 978: 319-327.
Lv, J., X. Zhang, X. An, Y. Cao, D. Meng, K. Zou, R. Gao, and R. Zhang. (2024). The inhibition of VDAC1 oligomerization promotes pigmentation through the CaMK-CRTCs/CREB-MITF pathway. Exp Cell Res 434: 113874.
Magrì, A., M.C. Di Rosa, I. Orlandi, F. Guarino, S. Reina, M. Guarnaccia, G. Morello, A. Spampinato, S. Cavallaro, A. Messina, M. Vai, and V. De Pinto. (2019). Deletion of Voltage-Dependent Anion Channel 1 knocks mitochondria down triggering metabolic rewiring in yeast. Cell Mol Life Sci. [Epub: Ahead of Print]
Makiuchi, T., F. Mi-ichi, K. Nakada-Tsukui, and T. Nozaki. (2013). Novel TPR-containing subunit of TOM complex functions as cytosolic receptor for Entamoeba mitosomal transport. Sci Rep 3: 1129.
Makki, A., P. Rada, V. Žárský, S. Kereïche, L. Kováčik, M. Novotný, T. Jores, D. Rapaport, and J. Tachezy. (2019). Triplet-pore structure of a highly divergent TOM complex of hydrogenosomes in Trichomonas vaginalis. PLoS Biol 17: e3000098.
Mannella, C. (2023). In Silico Exploration of Alternative Conformational States of VDAC. Molecules 28:.
Martinez-Arguelles, D.B., J.W. Nedow, H.J. Gukasyan, and V. Papadopoulos. (2022). Oral administration of VDAC1-derived small molecule peptides increases circulating testosterone levels in male rats. Front Endocrinol (Lausanne) 13: 1003017.
Maurya, S.R. and R. Mahalakshmi. (2014). Cysteine Residues Impact the Stability and Micelle Interaction Dynamics of the Human Mitochondrial β-Barrel Anion Channel hVDAC-2. PLoS One 9: e92183.
Maurya, S.R. and R. Mahalakshmi. (2014). Influence of protein-micelle ratios and cysteine residues on the kinetic stability and unfolding rates of human mitochondrial VDAC-2. PLoS One 9: e87701.
Maurya, S.R. and R. Mahalakshmi. (2015). VDAC-2: Mitochondrial outer membrane regulator masquerading as a channel? FEBS J. [Epub: Ahead of Print]
Messina, A., S. Reina, F. Guarino, and V. De Pinto. (2012). VDAC isoforms in mammals. Biochim. Biophys. Acta. 1818: 1466-1476.
Miyata, N., S. Fujii, and O. Kuge. (2018). Porin proteins have critical functions in mitochondrial phospholipid metabolism in yeast. J. Biol. Chem. [Epub: Ahead of Print]
Naghdi, S., P. Várnai, and G. Hajnóczky. (2015). Motifs of VDAC2 required for mitochondrial Bak import and tBid-induced apoptosis. Proc. Natl. Acad. Sci. USA 112: E5590-5599.
Ngo, V.A., M. Queralt-Martín, F. Khan, L. Bergdoll, J. Abramson, S.M. Bezrukov, T.K. Rostovtseva, D.P. Hoogerheide, and S.Y. Noskov. (2022). The Single Residue K12 Governs the Exceptional Voltage Sensitivity of Mitochondrial Voltage-Dependent Anion Channel Gating. J. Am. Chem. Soc. 144: 14564-14577.
Nikaido, H. (1992). Porins and specific channels of bacterial outer membranes. Mol. Microbiol. 6: 435-442.
Pan, X., Z. Chen, X. Yang, and G. Liu. (2014). Arabidopsis Voltage-Dependent Anion Channel 1 (AtVDAC1) Is Required for Female Development and Maintenance of Mitochondrial Functions Related to Energy-Transaction. PLoS One 9: e106941.
Pittalà, M.G.G., S. Reina, A. Cucina, V. Cunsolo, F. Guarino, A. Di Francesco, S. Foti, V. De Pinto, and R. Saletti. (2024). Intramolecular Disulfide Bridges in Voltage-Dependent Anion Channel 2 (VDAC2) Protein from Revealed by High-Resolution Mass Spectrometry. J Am Soc Mass Spectrom 35: 1422-1433.
Pittalà, M.G.G., S. Reina, S.C. Nibali, A. Cucina, S.A.M. Cubisino, V. Cunsolo, G.F. Amodeo, S. Foti, V. De Pinto, R. Saletti, and A. Messina. (2022). Specific Post-Translational Modifications of VDAC3 in ALS-SOD1 Model Cells Identified by High-Resolution Mass Spectrometry. Int J Mol Sci 23:.
Preto, J., H. Gorny, and I. Krimm. (2022). A Deep Dive into VDAC1 Conformational Diversity Using All-Atom Simulations Provides New Insights into the Structural Origin of the Closed States. Int J Mol Sci 23:.
Puurand, M., K. Tepp, N. Timohhina, J. Aid, I. Shevchuk, V. Chekulayev, and T. Kaambre. (2019). Tubulin βII and βIII Isoforms as the Regulators of VDAC Channel Permeability in Health and Disease. Cells 8:.
Ramos, S.V., M.C. Hughes, and C.G.R. Perry. (2019). Altered skeletal muscle microtubule-mitochondrial VDAC2 binding is related to bioenergetic impairments after paclitaxel but not vinblastine chemotherapies. Am. J. Physiol. Cell Physiol. 316: C449-C455.
Rauch, G. and O. Moran. (1994). On the structure of mitochondrial porins and its homologies with bacterial porins. Biochem. Biophys. Res. Commun. 200: 908-915.
Raviv, T., A. Shteinfer-Kuzmine, M.M. Moyal, and V. Shoshan-Barmatz. (2025). Resveratrol''s Pro-Apoptotic Effects in Cancer Are Mediated Through the Interaction and Oligomerization of the Mitochondrial VDAC1. Int J Mol Sci 26:.
Reina, S., V. Checchetto, R. Saletti, A. Gupta, D. Chaturvedi, C. Guardiani, F. Guarino, M.A. Scorciapino, A. Magrì, S. Foti, M. Ceccarelli, A.A. Messina, R. Mahalakshmi, I. Szabo, and V. De Pinto. (2016). VDAC3 as a sensor of oxidative state of the intermembrane space of mitochondria: the putative role of cysteine residue modifications. Oncotarget 7: 2249-2268.
Röhl, T., M. Motzkus, and J. Soll. (1999). The outer envelope protein OEP24 from pea chloroplasts can functionally replace the mitochondrial VDAC in yeast. FEBS Lett. 460: 491-494.
Roosens, N., F. Al Bitar, M. Jacobs, and F. Homblé. (2000). Characterization of a cDNA encoding a rice mitochondrial voltage-dependent anion channel and its gene expression studied upon plant development and osmotic stress. Biochim. Biophys. Acta 1463: 470-476.
Rostovtseva, T.K., S.M. Bezrukov, and D.P. Hoogerheide. (2021). Regulation of Mitochondrial Respiration by VDAC Is Enhanced by Membrane-Bound Inhibitors with Disordered Polyanionic C-Terminal Domains. Int J Mol Sci 22:.
Saletti, R., S. Reina, M.G.G. Pittalà, A. Magrì, V. Cunsolo, S. Foti, and V. De Pinto. (2018). Post-translational modifications of VDAC1 and VDAC2 cysteines from rat liver mitochondria. Biochim. Biophys. Acta. [Epub: Ahead of Print]
Salimi, A., S. Atashbar, and M. Shabani. (2021). Gallic acid inhibits celecoxib-induced mitochondrial permeability transition and reduces its toxicity in isolated cardiomyocytes and mitochondria. Hum Exp Toxicol 40: S530-S539.
Santos, H.J., K. Imai, Y. Hanadate, Y. Fukasawa, T. Oda, F. Mi-Ichi, and T. Nozaki. (2016). Screening and discovery of lineage-specific mitosomal membrane proteins in Entamoeba histolytica. Mol Biochem Parasitol 209: 10-17.
Sbidian E., Eftekahri P., Viguier M., Laroche L., Chosidow O., Gosselin P., Trouche F., Bonnet N., Arfi C., Tubach F. and Bachelez H. (201). National survey of psoriasis flares after 2009 monovalent H1N1/seasonal vaccines. Dermatology. 229(2):130-5.
Schulz, G.E. (1996). Porins: general to specific, native to engineered passive pores. Curr. Opin. Struc. Biol. 6: 485-490.
Shares, B.H., C.O. Smith, T.J. Sheu, R. Sautchuk, Jr, K. Schilling, L.C. Shum, A. Paine, A. Huber, E. Gira, E. Brown, H. Awad, and R.A. Eliseev. (2020). Inhibition of the mitochondrial permeability transition improves bone fracture repair. Bone 137: 115391.
Shoshan-Barmatz, V., D. Ben-Hail, L. Admoni, Y. Krelin, and S.S. Tripathi. (2015). The mitochondrial voltage-dependent anion channel 1 in tumor cells. Biochim. Biophys. Acta. 1848: 2547-2575.
Shoshan-Barmatz, V., E. Nahon-Crystal, A. Shteinfer-Kuzmine, and R. Gupta. (2018). VDAC1, mitochondrial dysfunction, and Alzheimer''s disease. Pharmacol Res 131: 87-101. [Epub: Ahead of Print]
Shoshan-Barmatz, V., Y. Krelin, A. Shteinfer-Kuzmine, and T. Arif. (2017). Voltage-Dependent Anion Channel 1 As an Emerging Drug Target for Novel Anti-Cancer Therapeutics. Front Oncol 7: 154.
Shteinfer-Kuzmine, A., M. Santhanam, and V. Shoshan-Barmatz. (2024). VDAC1-Based Peptides as Potential Modulators of VDAC1 Interactions with Its Partners and as a Therapeutic for Cancer, NASH, and Diabetes. Biomolecules 14:.
Shuvo, S.R., F.G. Ferens, and D.A. Court. (2016). The N-terminus of VDAC: Structure, mutational analysis, and a potential role in regulating barrel shape. Biochim. Biophys. Acta. [Epub: Ahead of Print]
Shuvo, S.R., L.M. Wiens, S. Subramaniam, J.R. Treberg, and D.A. Court. (2019). Increased reactive oxygen species production and maintenance of membrane potential in VDAC-less Neurospora crassa mitochondria. J. Bioenerg. Biomembr. 51: 341-354.
Song, J., C. Midson, E. Blachly-Dyson, M. Forte, and M. Colombini. (1998). The topology of VDAC as probed by biotin modification. J. Biol. Chem. 273: 24406-24413.
Sousa, A.D., A.L. Costa, V. Costa, and C. Pereira. (2024). Prediction and biological analysis of yeast VDAC1 phosphorylation. Arch Biochem Biophys 753: 109914.
Specchia, V., F. Guarino, A. Messina, M.P. Bozzetti, and V. De Pinto. (2008). Porin isoform 2 has a different localization in Drosophila melanogaster ovaries than porin 1. J. Bioenerg. Biomembr. 40: 219-226.
Sridharan M., Bowles EA., Richards JP., Krantic M., Davis KL., Dietrich KA., Stephenson AH., Ellsworth ML. and Sprague RS. (2012). Prostacyclin receptor-mediated ATP release from erythrocytes requires the voltage-dependent anion channel. Am J Physiol Heart Circ Physiol. 302(3):H553-9.
Srivastava, S.R. and R. Mahalakshmi. (2020). Evolutionary selection of a 19-stranded mitochondrial β-barrel scaffold bears structural and functional significance. J. Biol. Chem. [Epub: Ahead of Print]
Srivastava, S.R., P. Zadafiya, and R. Mahalakshmi. (2018). Hydrophobic Mismatch Modulates Stability and Plasticity of Human Mitochondrial VDAC2. Biophys. J. [Epub: Ahead of Print]
Teixeira, J., C. Oliveira, F. Cagide, R. Amorim, J. Garrido, F. Borges, and P.J. Oliveira. (2018). Discovery of a new mitochondria permeability transition pore (mPTP) inhibitor based on gallic acid. J Enzyme Inhib Med Chem 33: 567-576.
Troll, H., D. Malchow, A. Müller-Taubenberger, B. Humbel, F. Lottspeich, M. Ecke, G. Gerisch, A. Schmid, and R. Benz. (1992). Purification, functional characterization, and cDNA sequencing of mitochondrial porin from Dictyostelium discoideum. J. Biol. Chem. 267: 21072-21079.
Ujwal, R., D. Cascio, J.P. Colletier, S. Faham, J. Zhang, L. Toro, P. Ping, and J. Abramson. (2008). The crystal structure of mouse VDAC1 at 2.3 Å resolution reveals mechanistic insights into metabolite gating. Proc. Natl. Acad. Sci. USA 105: 17742-17747.
Unten, Y., M. Murai, T. Yamamoto, A. Watanabe, N. Ichimaru, S. Aburaya, W. Aoki, Y. Shinohara, and H. Miyoshi. (2019). Pentenediol-Type Compounds Specifically Bind to Voltage-Dependent Anion Channel 1 in Saccharomyces cerevisiae Mitochondria. Biochemistry 58: 1141-1154.
Ventura, C., M. Junco, F.X. Santiago Valtierra, M. Gooz, Y. Zhiwei, D.M. Townsend, P.M. Woster, and E.N. Maldonado. (2023). Synergism of small molecules targeting VDAC with sorafenib, regorafenib or lenvatinib on hepatocarcinoma cell proliferation and survival. Eur J Pharmacol 957: 176034.
Verrier, F., A. Deniaud, M. Lebras, D. Métivier, G. Kroemer, B. Mignotte, G. Jan, and C. Brenner. (2004). Dynamic evolution of the adenine nucleotide translocase interactome during chemotherapy-induced apoptosis. Oncogene 23: 8049-8064.
Wang, J., F. Zhang, C. Tan, N. Wang, X. Xia, Y. Ye, Y. Cao, X. Huang, Z. Bai, H. Zhao, L. Sun, Q. Xu, H. Zhou, and J. Huang. (2025). The VDAC3/DHODH Axis Ameliorates Sepsis-induced Myocardial Injury by Regulating Ferroptosis. Front Biosci (Landmark Ed) 30: 39559.
Wang, J., J. Gong, Q. Wang, T. Tang, and W. Li. (2022). VDAC1 negatively regulates melanogenesis through the Ca-calcineurin-CRTC1-MITF pathway. Life Sci Alliance 5:.
Wang, K.C., H. Kondo, I. Hirono, and T. Aoki. (2010). The Marsupenaeus japonicus voltage-dependent anion channel (MjVDAC) protein is involved in white spot syndrome virus (WSSV) pathogenesis. Fish Shellfish Immunol 29: 94-103.
Wojtkowska, M., M. Jąkalski, J.R. Pieńkowska, O. Stobienia, A. Karachitos, T.M. Przytycka, J. Weiner, 3rd, H. Kmita, and W. Makałowski. (2012). Phylogenetic analysis of mitochondrial outer membrane β-barrel channels. Genome Biol Evol 4: 110-125.
Wu, W., X. Song, and B. Li. (2025). Identification of VDAC1 as a mitochondria-related target of Duchenne muscular dystrophy based on bioinformatics analysis and in vitro experiments. Int Immunopharmacol 158: 114836.
Wunderlich, J. (2022). Updated List of Transport Proteins in. Front Cell Infect Microbiol 12: 926541.
Xia, C., B. Fu, X. Zhang, C. Qin, and J.C. Jin. (2020). Chitosan quaternary ammonium salt induced mitochondrial membrane permeability transition pore opening study in a spectroscopic perspective. Int J Biol Macromol 165: 314-320. [Epub: Ahead of Print]
Yagoda N., M. von Rechenberg, E. Zaganjor, A.J. Bauer, W.S. Yang, D.J. Fridman, A.J. Wolpaw, I. Smukste, J.M. Peltier, J.J. Boniface, R. SmitH, S.L. Lessnick, S. Sahasrabudhe, B.R. Stockwell. (2007). RAS-RAF-MEK-dependent oxidative cell death involving voltage-dependent anion channels. Nature. 447: 864-868
Yehezkel, G., Hadad, N., Zaid, H., Sivan, S., and Shoshan-Barmatz, V. (2006). Nucleotide-binding sites in the voltage-dependent anion channel: characterization and localization. J. Biol. Chem. 281: 5938-5946.
Zeth, K. (2010). Structure and evolution of mitochondrial outer membrane proteins of β-barrel topology. Biochim. Biophys. Acta. 1797: 1292-1299.
Zhang, E., I. Mohammed Al-Amily, S. Mohammed, C. Luan, O. Asplund, M. Ahmed, Y. Ye, D. Ben-Hail, A. Soni, N. Vishnu, P. Bompada, Y. De Marinis, L. Groop, V. Shoshan-Barmatz, E. Renström, C.B. Wollheim, and A. Salehi. (2018). Preserving Insulin Secretion in Diabetes by Inhibiting VDAC1 Overexpression and Surface Translocation in β Cells. Cell Metab. [Epub: Ahead of Print]
Zhang, J., L. Liu, Y. Li, Y. Huang, S. Xiao, Z. Deng, Z. Zheng, J. Li, M. Liang, G. Xie, X. Chen, Y. Deng, W. Tan, H. Su, G. Wu, C. Cai, X. Chen, and F. Zou. (2023). HSP90 C-terminal domain inhibition promotes VDAC1 oligomerization via decreasing K274 mono-ubiquitination in Hepatocellular Carcinoma. Neoplasia 44: 100935.
Zhu, L.B., H.D. Zhu, Z.H. Huang, H.H. Cao, S. Ayaz, J.Y. Yang, X.Y. Chen, Y. Zhang, S.H. Liu, and J.P. Xu. (2024). BmNPV p35 regulates apoptosis in Bombyx mori via a novel target of interaction with the BmVDAC2-BmRACK1 complex. Insect Biochem Mol Biol 169: 104125.